A KEGG ortholog group

The ortholog described above: small nucleolar RNA SNORA17/43
KEGG ortholog K26326
Symbol: SNORA17_43, ACA17_43

## Genes in model organisms
* Homo sapiens (human): 124900297, 124900311, 124900332, 124900526, 124900561, SNORA17A, SNORA17B
* Mus musculus (house mouse): Snora17, Snora43, Gm22504, Gm24982, Gm22934, Gm26288, Gm24581, Gm24154, Gm25345, Gm25922, Gm24120, Gm22372, Gm23321, Gm25759, Gm25725, Gm24210, Gm24505, Gm25860, Gm23604, Gm22018, Gm22780, Gm22374, Gm25766, Gm24469, Gm24335, Gm25275, Gm24375, Gm25763, Gm24793, Gm23128, Gm22545, Gm25169, Gm22544, Gm24231, Gm24212, Gm24838, Gm26100, Gm25830, Gm22428, Gm26184, Gm23377, Gm24638, Gm26272, Gm24257, Gm24957, Gm23595, Gm22657, Gm23949, Gm23323, Gm23609, Gm23594, Gm25528, Gm23176, Gm25417, Gm23748, Gm25562, Gm24278, Gm22595, Gm25607, Gm26082, Gm26423, Gm23048, Gm25439, Gm23803, Gm25526, Gm22546, Gm26341, Gm22937, Gm25764, Gm24984, Gm25613, Gm26016, Gm25376, Gm24889, Gm24433, Gm22594, Gm25422, Gm23601, Gm26278, Gm23906, Gm23892, Gm25016, Gm24179, Gm23223, Gm25502, Gm23528, Gm26342, Gm22371, Gm25096, Gm24791, Gm25095, Gm23126, Gm26080, Gm23274, Gm22438, Gm24171, Gm26145, Gm25168, Gm26273, Gm22671, Gm23602, Gm24553, Gm22966, Gm23132, Gm23951, Gm24255, Gm23910, Gm23948, Gm22149, Gm22782, Gm25232, Gm24519, Gm24471, Gm26395, Gm22778, Gm26349, Gm24981, Gm24578, Gm23596, Gm22347, Gm25498, Gm24118, Gm22379, Gm25546, Gm23267, Gm25617, Gm26419, Gm25375, Gm26014, Gm25418, Gm25826, Gm23555, Gm22266, Gm25795, Gm24470, Gm22023, Gm25915, Gm23325, Gm23439, Gm24350, Gm23749, Gm23608, Gm25420, Gm25501, Gm23011, Gm24403, Gm24373, Gm24472, Gm25846, Gm24503, Gm23432, Gm25053, Gm26379, Gm26436, Gm22150, Gm26144, Gm25803, Gm23607, Gm24177, Gm25769, Gm25765, Gm23896, Gm24709, Gm22267, Gm25094, Gm25833, Gm25311, Gm22792
* Rattus norvegicus (rat): 120093436, 120093437, 120093438, 120093439, 120093440, 120093442, 120093444, 120093446, 120093447, 120093448, 120093449, 120093450, 120093452, 120093453, 120093455, 120093456, 120093457, 120093458, 120093459, 120093461, 120093462, 120093466, 120093468, 120093469, 120093978, 120093979, 120093980, 120093981, 120093982, 120093987, 120093988, 120093992, 120093995, 120094000, 120094001, 120094006, 120094008, 120094009, Snora17b, 120094485, 120094486, 120094487, 120094488, 120094489, 120094490, 120094491, 120094492, 120094494, 120094495, 120094496, 120094497, 120094498, 120094500, 120094501, 120094502, 120094503, 120094505, 120094506, 120094509, 120094514, 120094517, 120094891, 120094909, 120094910, 120094911, 120094912, 120094914, 120094915, 120094917, 120094918, 120094919, 120094920, 120094921, 120094923, 120094924, 120094925, 120094940, 120095424, 120095443, 120095444, 120095445, 120095446, 120095447, 120095448, 120095450, 120095451, 120095744, 120095745, 120095746, 120095747, 120095748, 120095749, 120095750, 120095752, 120095754, 120095755, 120095756, 120095759, 120095760, 120095763, 120095764, 120095765, 120095767, 120096116, 120096117, 120096394, 120096395, 120096396, 120096397, 120096398, 120096399, 120096400, 120096404, 120096405, 120096407, 120096408, 120096409, 120096410, 120096411, 120096412, 120096417, 120096800, 120096801, 120096802, 120096803, 120096804, 120096805, 120096807, 120096808, 120096809, 120096810, 120096811, 120096812, 120096813, 120096815, 120096816, 120096818, 120096819, 120096820, 120096821, 120096822, 120096823, 120096829, 120097231, 120097232, 120097233, 120097235, 120097236, 120097237, 120097238, 120097239, 120097240, 120097241, 120097242, 120097243, 120097244, 120097247, 120097248, 120097249, 120097250, 120097251, 120097252, 120097253, 120097254, 120097255, 120097257, 120097258, 120097259, 120097598, 120097599, 120097600, 120097601, 120097602, 120097604, 120097605, 120097606, 120097609, 120097611, 120097616, 120097617, 120097624, 120097987, 120097988, 120097989, 120097990, 120097993, 120097994, 120097995, 120097996, 120097999, 120098000, 120098006, 120098376, 120098378, 120098379, 120098380, 120098381, 120098382, 120098383, 120098384, 120098385, 120098386, 120098387, 120098389, 120098391, 120098395, 120098396, 120098397, 120098401, 120098687, 120098689, 120098690, 120098691, 120098692, 120098694, 120098695, 120098696, 120098697, 120098699, 120098700, 120098701, 120099016, 120099017, 120099018, 120099019, 120099020, 120099022, 120099023, 120099078, 120099079, 120099080, 120099461, 120099484, 120099485, 120099486, 120099487, 120099488, 120099489, 120099490, 120099492, 120099493, 120099495, 120099496, 120099497, 120099498, 120099499, 120099500, 120099501, 120099506, 120099507, 120099510, 120100411, 120100412, 120100413, 120100414, 120100415, 120100416, 120100417, 120100418, 120100419, 120100421, 120100422, 120100423, 120100424, 120100425, 120100426, 120100427, 120100428, 120100430, 120100432, 120100433, 120100435, 120100436, 120100439, 120100440, 120100441, 120100442, 120100444, 120100445, 120100447, 120100448, 120101279, 120101280, 120101281, 120101282, 120101283, 120101284, 120101285, 120101286, 120101287, 120101289, 120101290, 120101291, 120101292, 120101293, 120101294, 120101295, 120101296, 120101297, 120101298, 120101300, 120101301, 120101302, 120101303, 120101304, 120101305, 120101307, 120101309, 120101311, 120101313, 120101314, 120101315, 120101317, 120101318, 120101319, 120101320, 120101321, 120101323, 120101325, 120101326, 120101327, 120101330, 120101332, 120101334, 120101335, 120101337, 120101338, 120101339, 120101340, 120101341, 120102017, 120102039, 120102042, 120102043, 120102044, 120102045, 120102047, 120102048, 120102049, 120102051, 120102052, 120102054, 120102055, 120102056, 120102058, 120102059, 120102060, 120102061, 120102063, 120102064, 120102065, 120102067, 120102069, 120102075, 120102659, 120102660, 120102661, 120102662, 120102663, 120102664, 120102665, 120102666, 120102667, 120102669, 120102670, 120102671, 120102672, 120102673, 120102675, 120102676, 120102677, 120102678, 120102680, 120102681, 120102682, 120102683, 120102684, 120102686, 120102688, 120102691, 120102693, 120102696, 120102697, 120102700, 120102702, 120102704, 120102705, 120102706, 120102711, 120102713, 120102715, 120102716, 120102717, 120102721, 120102722, 120102724, 120102725, 120102729, 120103295, 120103296, 120103297, 120103298, 120103299, 120103301, 120103302, 120103303, 120103304, 120103305, 120103306, 120103307, 120103308, 120103309, 120103314, 120103315, 120103316, 120103318, 120103319, 120103321, 120103323, 120103324, 120103326, 120103328, 120103329, 120103330, 120103331, 120103332, 120103335, 120103336, 120103337, 120103342, 120103343
